Pyruvaldehyde
Mus musculus, Comparative Toxicogenomics Database, MeSH D011765

Pyruvaldehyde results in increased expression of mRNA:
- Ager, Il1b, Il6, Psen1 (PMID 34656697)
- Cldn1, Il17a, Il22, Tnf (PMID 39863075)
- Acp5, Ctsk, Oscar (PMID 31103701)

Pyruvaldehyde results in increased expression of protein:
- Acta2, Adgre1, Ager, Ccl2, Col3a1, Pecam1, Tgfb1, Vegfa (PMID 22101032)
- Il6, Tnf (PMID 25042521)
- Psen1 (PMID 34656697)

Pyruvaldehyde results in decreased expression of protein:
- Ocln, Tjp1 (PMID 39863075)
- Hmox1 (PMID 28986142)

Pyruvaldehyde results in increased activity of protein:
- Casp3 (PMID 21793156)
- Cat (PMID 34656697)

Pyruvaldehyde results in increased secretion of protein:
- Il6, Tnf (PMID 28986142)

Pyruvaldehyde results in increased cleavage of protein:
- Ager (PMID 26723916)

Pyruvaldehyde results in decreased activity of protein:
- Glo1 (PMID 25042521)

Pyruvaldehyde affects the localization of protein:
- Lyz1 (PMID 39863075)

Pyruvaldehyde results in increased phosphorylation of protein:
- Mapk8 (PMID 31103701)

Pyruvaldehyde affects the expression of protein:
- Nfe2l2 (PMID 29148590)

Interactions in context:
- bergenin inhibits the reaction [[TNFSF11 protein co-treated with Pyruvaldehyde] results in decreased activity of ACP5 protein] (PMID 31369791)
- MAPK8 protein affects the reaction [Pyruvaldehyde results in increased expression of ACP5 mRNA] (PMID 31103701)
- [TNFSF11 protein co-treated with Pyruvaldehyde] affects the activity of ACP5 protein (PMID 30217477)
- [TNFSF11 protein co-treated with Pyruvaldehyde] results in decreased activity of ACP5 protein (PMID 31369791)
- epigallocatechin gallate inhibits the reaction [Pyruvaldehyde results in increased expression of ACTA2 protein] (PMID 22101032)
- epigallocatechin gallate inhibits the reaction [Pyruvaldehyde results in increased expression of ADGRE1 protein] (PMID 22101032)
- bergenin inhibits the reaction [Pyruvaldehyde results in increased cleavage of AGER protein] (PMID 29148590)
- epigallocatechin gallate inhibits the reaction [Pyruvaldehyde results in increased expression of AGER protein] (PMID 22101032)
- honokiol affects the reaction [Pyruvaldehyde results in increased cleavage of AGER protein] (PMID 26723916)
- pimagedine inhibits the reaction [Pyruvaldehyde results in increased cleavage of AGER protein] (PMID 26723916, 29148590)
- AKR7A5 protein results in decreased susceptibility to Pyruvaldehyde (PMID 24590062)
- bergenin inhibits the reaction [[TNFSF11 protein co-treated with Pyruvaldehyde] results in increased expression of AKT2 mRNA] (PMID 31369791)
- [TNFSF11 protein co-treated with Pyruvaldehyde] results in increased expression of AKT2 mRNA (PMID 31369791)
- [TNFSF11 protein co-treated with Pyruvaldehyde] affects the expression of CAR2 mRNA (PMID 30217477)
- Resveratrol inhibits the reaction [Pyruvaldehyde results in increased activity of CASP3 protein] (PMID 21793156)
- epigallocatechin gallate inhibits the reaction [Pyruvaldehyde results in increased expression of CCL2 protein] (PMID 22101032)
- [TNFSF11 protein co-treated with Pyruvaldehyde] affects the expression of CLCN7 mRNA (PMID 30217477)
- epigallocatechin gallate inhibits the reaction [Pyruvaldehyde results in increased expression of COL3A1 protein] (PMID 22101032)
- MAPK8 protein affects the reaction [Pyruvaldehyde results in increased expression of CTSK mRNA] (PMID 31103701)
- [TNFSF11 protein co-treated with Pyruvaldehyde] affects the expression of FOS mRNA (PMID 30217477)
- [TNFSF11 protein co-treated with Pyruvaldehyde] affects the expression of GAB2 mRNA (PMID 30217477)
- acetovanillone inhibits the reaction [Pyruvaldehyde results in decreased activity of GLO1 protein] (PMID 25042521)
- bergenin inhibits the reaction [Pyruvaldehyde results in decreased activity of GLO1 protein] (PMID 29148590)
- bergenin inhibits the reaction [[TNFSF11 protein co-treated with Pyruvaldehyde] results in decreased expression of GLO1 protein] (PMID 31369791)
- crocin inhibits the reaction [[TNFSF11 protein co-treated with Pyruvaldehyde] results in decreased activity of GLO1 protein] (PMID 30580027)
- honokiol inhibits the reaction [Pyruvaldehyde results in decreased activity of GLO1 protein] (PMID 26723916)
- Limonene inhibits the reaction [Pyruvaldehyde results in decreased activity of GLO1 protein] (PMID 28986142)
- pimagedine inhibits the reaction [Pyruvaldehyde results in decreased activity of GLO1 protein] (PMID 26723916, 29148590)
- [TNFSF11 protein co-treated with Pyruvaldehyde] affects the expression of GLO1 protein (PMID 30217477)
- [TNFSF11 protein co-treated with Pyruvaldehyde] results in decreased activity of GLO1 protein (PMID 30580027)
- [TNFSF11 protein co-treated with Pyruvaldehyde] results in decreased expression of GLO1 protein (PMID 31369791)
- [Glucose co-treated with Oxygen deficiency] promotes the reaction [Pyruvaldehyde binds to and results in decreased activity of HIF1A protein] (PMID 18227068)
- Pyruvaldehyde binds to and results in decreased activity of HIF1A protein (PMID 18227068)
- bergenin inhibits the reaction [Pyruvaldehyde results in decreased expression of HMOX1 protein] (PMID 29148590)
- Limonene inhibits the reaction [Pyruvaldehyde results in decreased expression of HMOX1 protein] (PMID 28986142)
- pimagedine inhibits the reaction [Pyruvaldehyde results in decreased expression of HMOX1 protein] (PMID 29148590)
- acetovanillone inhibits the reaction [Pyruvaldehyde results in increased expression of IL6 protein] (PMID 25042521)
- bergenin inhibits the reaction [Pyruvaldehyde results in increased expression of IL6 protein] (PMID 29148590)
- honokiol affects the reaction [Pyruvaldehyde results in increased expression of IL6 protein] (PMID 26723916)
- Limonene inhibits the reaction [Pyruvaldehyde results in increased secretion of IL6 protein] (PMID 28986142)
- pimagedine inhibits the reaction [Pyruvaldehyde results in increased expression of IL6 protein] (PMID 25042521, 26723916, 29148590)
- bergenin inhibits the reaction [[TNFSF11 protein co-treated with Pyruvaldehyde] results in increased expression of MAPK3 mRNA] (PMID 31369791)
- [TNFSF11 protein co-treated with Pyruvaldehyde] affects the expression of MAPK3 mRNA (PMID 30217477)
- [TNFSF11 protein co-treated with Pyruvaldehyde] results in increased expression of MAPK3 mRNA (PMID 31369791)
- MAPK8 protein affects the reaction [Pyruvaldehyde results in increased expression of OSCAR mRNA] (PMID 31103701)
- Pyruvaldehyde promotes the reaction [MAPT protein binds to MAPT protein] (PMID 17082178)
- [TNFSF11 protein co-treated with Pyruvaldehyde co-treated with bergenin] results in decreased expression of MMP9 mRNA (PMID 31369791)
- [TNFSF11 protein co-treated with Pyruvaldehyde] affects the expression of NFATC1 mRNA (PMID 30217477)
- bergenin affects the reaction [Pyruvaldehyde affects the expression of NFE2L2 protein] (PMID 29148590)
- bergenin inhibits the reaction [[TNFSF11 protein co-treated with Pyruvaldehyde] results in increased expression of OSTM1 mRNA] (PMID 31369791)
- [TNFSF11 protein co-treated with Pyruvaldehyde] affects the expression of OSTM1 mRNA (PMID 30217477)
- [TNFSF11 protein co-treated with Pyruvaldehyde] results in increased expression of OSTM1 mRNA (PMID 31369791)
- epigallocatechin gallate inhibits the reaction [Pyruvaldehyde results in increased expression of PECAM1 protein] (PMID 22101032)
- [Limonene co-treated with Pyruvaldehyde] results in increased expression of PPARGC1A protein (PMID 28986142)
- [Pyruvaldehyde co-treated with honokiol] results in increased expression of PPARGC1A protein (PMID 26723916)
- [Pyruvaldehyde co-treated with pimagedine] results in increased expression of PPARGC1A protein (PMID 26723916)
- [TNFSF11 protein co-treated with Pyruvaldehyde] affects the expression of TCIRG1 mRNA (PMID 30217477)
- epigallocatechin gallate inhibits the reaction [Pyruvaldehyde results in increased expression of TGFB1 protein] (PMID 22101032)
- acetovanillone inhibits the reaction [Pyruvaldehyde results in increased expression of TNF protein] (PMID 25042521)
- honokiol inhibits the reaction [Pyruvaldehyde results in increased expression of TNF protein] (PMID 26723916)
- Limonene inhibits the reaction [Pyruvaldehyde results in increased secretion of TNF protein] (PMID 28986142)
- pimagedine inhibits the reaction [Pyruvaldehyde results in increased expression of TNF protein] (PMID 25042521, 26723916)
- [TNFSF11 protein co-treated with Pyruvaldehyde] affects the expression of TRAF6 mRNA (PMID 30217477)
- epigallocatechin gallate inhibits the reaction [Pyruvaldehyde results in increased expression of VEGFA protein] (PMID 22101032)

Effects on cell and tissue processes:
- Pyruvaldehyde results in increased apoptotic process, in Blastocyst Inner Cell Mass (PMID 21793156)
- Resveratrol inhibits the reaction [Pyruvaldehyde results in increased apoptotic process], in Blastocyst Inner Cell Mass (PMID 21793156)
- [bergenin co-treated with Pyruvaldehyde] results in increased ATP biosynthetic process, in Bone and Bones, Cell Line (PMID 29148590)
- [[bergenin co-treated with Pyruvaldehyde] results in increased ATP biosynthetic process] which results in increased abundance of Adenosine Triphosphate, in Bone and Bones, Cell Line (PMID 29148590)
- honokiol inhibits the reaction [Pyruvaldehyde results in decreased ATP biosynthetic process], in Bone and Bones, Cell Line (PMID 26723916)
- Limonene inhibits the reaction [Pyruvaldehyde results in decreased ATP biosynthetic process], in Skull, Cell Line (PMID 28986142)
- pimagedine inhibits the reaction [Pyruvaldehyde results in decreased ATP biosynthetic process], in Bone and Bones, Cell Line (PMID 26723916)
- Pyruvaldehyde results in decreased ATP biosynthetic process, in Bone and Bones, Cell Line (PMID 26723916)
- Pyruvaldehyde results in decreased ATP biosynthetic process, in Skull, Cell Line (PMID 28986142)
- Limonene inhibits the reaction [Pyruvaldehyde affects cardiolipin metabolic process], in Skull, Cell Line (PMID 28986142)
- Pyruvaldehyde affects cardiolipin metabolic process, in Skull, Cell Line (PMID 28986142)
- acetovanillone inhibits the reaction [Pyruvaldehyde results in increased cell death], in Skull, Cell Line (PMID 25042521)
- honokiol inhibits the reaction [Pyruvaldehyde results in increased cell death], in Bone and Bones, Cell Line (PMID 26723916)
- pimagedine inhibits the reaction [Pyruvaldehyde results in increased cell death], in Bone and Bones, Cell Line (PMID 26723916)
- pimagedine inhibits the reaction [Pyruvaldehyde results in increased cell death], in Skull, Cell Line (PMID 25042521)
- Pyruvaldehyde results in increased cell death, in Bone and Bones, Cell Line (PMID 26723916)
- Pyruvaldehyde results in increased cell death, in Skull, Cell Line (PMID 25042521)
- [TNFSF11 protein co-treated with Pyruvaldehyde] affects cell growth, in RAW 264.7 Cells (PMID 30217477)
- [TNFSF11 protein co-treated with Pyruvaldehyde co-treated with crocin] results in decreased cell growth, in RAW 264.7 Cells (PMID 30580027)
- Pyruvaldehyde results in decreased cell population proliferation, in Blastocyst Inner Cell Mass (PMID 21793156)
- Pyruvaldehyde results in increased cell population proliferation, in Intestines, Paneth Cells (PMID 39863075)
- Pyruvaldehyde results in increased cell population proliferation, in Intestines, Goblet Cells (PMID 39863075)
- [Pyruvaldehyde results in increased cell population proliferation] which results in increased secretory granule organization, in Intestines, Paneth Cells (PMID 39863075)
- [[Pyruvaldehyde results in increased cell population proliferation] which results in increased secretory granule organization] which affects the localization of LYZ protein, in Intestines, Paneth Cells (PMID 39863075)
- Resveratrol inhibits the reaction [Pyruvaldehyde results in decreased cell population proliferation], in Blastocyst Inner Cell Mass (PMID 21793156)
- bergenin inhibits the reaction [[Pyruvaldehyde co-treated with TNFSF11 protein] affects cellular calcium ion homeostasis], in RAW 264.7 Cells, Intracellular Space (PMID 31369791)
- [Pyruvaldehyde co-treated with TNFSF11 protein] affects cellular calcium ion homeostasis, in RAW 264.7 Cells, Intracellular Space (PMID 31369791)
- [TNFSF11 protein co-treated with Pyruvaldehyde] affects cellular calcium ion homeostasis, in RAW 264.7 Cells (PMID 30217477)
- Pyruvaldehyde results in decreased cellular metabolic process, in RAW 264.7 Cells (PMID 31103701)
- Pyruvaldehyde results in decreased embryo development, in Blastocyst (PMID 21793156)
- Resveratrol inhibits the reaction [Pyruvaldehyde results in decreased embryo development], in Blastocyst (PMID 21793156)
- Pyruvaldehyde results in decreased embryo implantation, in Blastocyst (PMID 21793156)
- Resveratrol inhibits the reaction [Pyruvaldehyde results in decreased embryo implantation], in Blastocyst (PMID 21793156)
- [acetovanillone co-treated with Pyruvaldehyde] results in increased glutathione biosynthetic process, in Skull, Cell Line (PMID 25042521)
- [bergenin co-treated with Pyruvaldehyde] results in increased glutathione biosynthetic process, in Bone and Bones, Cell Line (PMID 29148590)
- [[bergenin co-treated with Pyruvaldehyde] results in increased glutathione biosynthetic process] which results in increased abundance of Glutathione, in Bone and Bones, Cell Line (PMID 29148590)
- [Limonene co-treated with Pyruvaldehyde] results in increased glutathione biosynthetic process, in Skull, Cell Line (PMID 28986142)
- pimagedine inhibits the reaction [Pyruvaldehyde results in decreased glutathione biosynthetic process], in Skull, Cell Line (PMID 25042521)
- [Pyruvaldehyde co-treated with honokiol] results in increased glutathione biosynthetic process, in Bone and Bones, Cell Line (PMID 26723916)
- Pyruvaldehyde results in decreased inner cell mass cell proliferation, in Blastocyst Inner Cell Mass (PMID 21793156)
- Resveratrol inhibits the reaction [Pyruvaldehyde results in decreased inner cell mass cell proliferation], in Blastocyst Inner Cell Mass (PMID 21793156)
- Pyruvaldehyde results in increased leukocyte migration involved in inflammatory response, in Intestines, Mucous Membrane (PMID 39863075)
- honokiol inhibits the reaction [Pyruvaldehyde results in increased lipid catabolic process], in Bone and Bones, Cell Line (PMID 26723916)
- Pyruvaldehyde results in increased lipid catabolic process, in Bone and Bones, Cell Line (PMID 26723916)
- Pyruvaldehyde affects memory (PMID 34656697)
- Pyruvaldehyde results in increased NAD(P)H oxidase H2O2-forming activity, in Hippocampus (PMID 34656697)
- acetovanillone inhibits the reaction [Pyruvaldehyde results in decreased nitric oxide biosynthetic process], in Skull, Cell Line (PMID 25042521)
- honokiol inhibits the reaction [Pyruvaldehyde results in decreased nitric oxide biosynthetic process], in Bone and Bones, Cell Line (PMID 26723916)
- Limonene inhibits the reaction [Pyruvaldehyde results in decreased nitric oxide biosynthetic process], in Skull, Cell Line (PMID 28986142)
- pimagedine inhibits the reaction [Pyruvaldehyde results in decreased nitric oxide biosynthetic process], in Bone and Bones, Cell Line (PMID 26723916)
- pimagedine inhibits the reaction [Pyruvaldehyde results in decreased nitric oxide biosynthetic process], in Skull, Cell Line (PMID 25042521)
- Pyruvaldehyde results in decreased nitric oxide biosynthetic process, in Bone and Bones, Cell Line (PMID 26723916)
- Pyruvaldehyde results in decreased nitric oxide biosynthetic process, in Skull, Cell Line (PMID 25042521, 28986142)
- bergenin inhibits the reaction [Pyruvaldehyde inhibits the reaction [TNFSF11 protein results in increased osteoclast differentiation]], in RAW 264.7 Cells (PMID 31369791)
- Pyruvaldehyde inhibits the reaction [TNFSF11 protein results in increased osteoclast differentiation], in RAW 264.7 Cells (PMID 31369791)
- acetovanillone inhibits the reaction [Pyruvaldehyde results in increased protein modification process], in Skull, Cell Line (PMID 25042521)
- bergenin inhibits the reaction [Pyruvaldehyde results in increased protein modification process], in Bone and Bones, Cell Line (PMID 29148590)
- bergenin inhibits the reaction [[Pyruvaldehyde results in increased protein modification process] which results in increased abundance of imidazolone], in Bone and Bones, Cell Line (PMID 29148590)
- Limonene inhibits the reaction [Pyruvaldehyde results in increased protein modification process], in Skull, Cell Line (PMID 28986142)
- pimagedine inhibits the reaction [Pyruvaldehyde results in increased protein modification process], in Skull, Cell Line (PMID 25042521, 28986142)
- pimagedine inhibits the reaction [[Pyruvaldehyde results in increased protein modification process] which results in increased abundance of imidazolone], in Bone and Bones, Cell Line (PMID 29148590)
- Pyruvaldehyde results in increased protein modification process, in Skull, Cell Line (PMID 25042521, 28986142)
- Pyruvaldehyde results in increased protein modification process, in Bone and Bones, Cell Line (PMID 29148590)
- [Pyruvaldehyde results in increased protein modification process] which results in increased abundance of imidazolone, in Bone and Bones, Cell Line (PMID 29148590)
- acetovanillone inhibits the reaction [Pyruvaldehyde results in increased reactive oxygen species biosynthetic process], in Skull, Cell Line (PMID 25042521)
- bergenin inhibits the reaction [Pyruvaldehyde results in increased reactive oxygen species biosynthetic process], in Bone and Bones, Cell Line, Intracellular Space (PMID 29148590)
- honokiol inhibits the reaction [Pyruvaldehyde results in increased reactive oxygen species biosynthetic process], in Bone and Bones, Cell Line (PMID 26723916)
- pimagedine inhibits the reaction [Pyruvaldehyde results in increased reactive oxygen species biosynthetic process], in Skull, Cell Line (PMID 25042521)
- pimagedine inhibits the reaction [Pyruvaldehyde results in increased reactive oxygen species biosynthetic process], in Bone and Bones, Cell Line, Intracellular Space (PMID 29148590)
- Pyruvaldehyde results in increased reactive oxygen species biosynthetic process, in Bone and Bones, Cell Line (PMID 26723916)
- Pyruvaldehyde results in increased reactive oxygen species biosynthetic process, in Skull, Cell Line (PMID 25042521)
- Pyruvaldehyde results in increased reactive oxygen species biosynthetic process, in Bone and Bones, Cell Line, Intracellular Space (PMID 29148590)
- Pyruvaldehyde results in increased reactive oxygen species metabolic process, in Blastocyst (PMID 21793156)
- Resveratrol inhibits the reaction [Pyruvaldehyde results in increased reactive oxygen species metabolic process], in Blastocyst (PMID 21793156)
- bergenin inhibits the reaction [Pyruvaldehyde affects regulation of mitochondrial membrane potential], in Bone and Bones, Cell Line, Mitochondria (PMID 29148590)
- bergenin inhibits the reaction [[Pyruvaldehyde co-treated with TNFSF11 protein] affects regulation of mitochondrial membrane potential], in RAW 264.7 Cells, Mitochondrial Membranes (PMID 31369791)
- crocin inhibits the reaction [[TNFSF11 protein co-treated with Pyruvaldehyde] affects regulation of mitochondrial membrane potential], in RAW 264.7 Cells (PMID 30580027)
- honokiol inhibits the reaction [Pyruvaldehyde affects regulation of mitochondrial membrane potential], in Bone and Bones, Cell Line (PMID 26723916)
- Limonene inhibits the reaction [Pyruvaldehyde affects regulation of mitochondrial membrane potential], in Skull, Cell Line (PMID 28986142)
- pimagedine inhibits the reaction [Pyruvaldehyde affects regulation of mitochondrial membrane potential], in Bone and Bones, Cell Line (PMID 26723916)
- pimagedine inhibits the reaction [Pyruvaldehyde affects regulation of mitochondrial membrane potential], in Bone and Bones, Cell Line, Mitochondria (PMID 29148590)
- Pyruvaldehyde affects regulation of mitochondrial membrane potential, in Blastocyst (PMID 21793156)
- Pyruvaldehyde affects regulation of mitochondrial membrane potential, in Bone and Bones, Cell Line (PMID 26723916)
- Pyruvaldehyde affects regulation of mitochondrial membrane potential, in Skull, Cell Line (PMID 28986142)
- Pyruvaldehyde affects regulation of mitochondrial membrane potential, in Bone and Bones, Cell Line, Mitochondria (PMID 29148590)
- [Pyruvaldehyde co-treated with TNFSF11 protein] affects regulation of mitochondrial membrane potential, in RAW 264.7 Cells, Mitochondrial Membranes (PMID 31369791)
- Resveratrol inhibits the reaction [Pyruvaldehyde affects regulation of mitochondrial membrane potential], in Blastocyst (PMID 21793156)
- [TNFSF11 protein co-treated with Pyruvaldehyde] affects regulation of mitochondrial membrane potential, in RAW 264.7 Cells (PMID 30217477, 30580027)
- acetovanillone inhibits the reaction [Pyruvaldehyde results in increased superoxide anion generation], in Skull, Cell Line, Mitochondria (PMID 25042521)
- bergenin inhibits the reaction [[Pyruvaldehyde co-treated with TNFSF11 protein] results in increased superoxide anion generation], in RAW 264.7 Cells, Mitochondrial Membranes (PMID 31369791)
- bergenin inhibits the reaction [Pyruvaldehyde results in increased superoxide anion generation], in Bone and Bones, Cell Line, Mitochondria (PMID 29148590)
- crocin inhibits the reaction [[TNFSF11 protein co-treated with Pyruvaldehyde] results in increased superoxide anion generation], in RAW 264.7 Cells, Mitochondria (PMID 30580027)
- honokiol inhibits the reaction [Pyruvaldehyde results in increased superoxide anion generation], in Bone and Bones, Cell Line (PMID 26723916)
- Limonene inhibits the reaction [Pyruvaldehyde results in increased superoxide anion generation], in Skull, Cell Line, Mitochondria (PMID 28986142)
- pimagedine inhibits the reaction [Pyruvaldehyde results in increased superoxide anion generation], in Bone and Bones, Cell Line (PMID 26723916)
- pimagedine inhibits the reaction [Pyruvaldehyde results in increased superoxide anion generation], in Skull, Cell Line, Mitochondria (PMID 25042521)
- pimagedine inhibits the reaction [Pyruvaldehyde results in increased superoxide anion generation], in Bone and Bones, Cell Line, Mitochondria (PMID 29148590)
- [Pyruvaldehyde co-treated with TNFSF11 protein] results in increased superoxide anion generation, in RAW 264.7 Cells, Mitochondrial Membranes (PMID 31369791)
- Pyruvaldehyde results in increased superoxide anion generation, in Bone and Bones, Cell Line (PMID 26723916)
- Pyruvaldehyde results in increased superoxide anion generation, in Skull, Cell Line, Mitochondria (PMID 25042521, 28986142)
- Pyruvaldehyde results in increased superoxide anion generation, in Bone and Bones, Cell Line, Mitochondria (PMID 29148590)
- [TNFSF11 protein co-treated with Pyruvaldehyde] affects superoxide anion generation, in RAW 264.7 Cells, Mitochondria (PMID 30217477)
- [TNFSF11 protein co-treated with Pyruvaldehyde] results in increased superoxide anion generation, in RAW 264.7 Cells, Mitochondria (PMID 30580027)
